NFAT-JUN-FOS DNA-protein complex
Homo sapiens, CORUM

NFAT and heterodimer Fos-Jun cooperatively bind a composite DNA site and synergistically activate the expression of many immune-response genes.

Functions: DNA binding; immune response; positive regulation of DNA-templated transcription
Purification: x-ray crystallography
Reference: PMID 9510247

Subunits (3):
- FOS (Fos proto-oncogene, AP-1 transcription factor subunit): Protein c-Fos
- JUN (Jun proto-oncogene, AP-1 transcription factor subunit): Transcription factor Jun
- NFATC2 (nuclear factor of activated T cells 2): Nuclear factor of activated T-cells, cytoplasmic 2
